Atg12: innate immunity interactions
Curated in InnateDB. Organism: Mus musculus.

- Complex of 3 interactors (physical association). anti tag coimmunoprecipitation, stem cell, PMID 12665549
- Complex of 3 interactors (physical association). molecular sieving, hepatocyte, liver, PMID 12665549
- Complex of 3 interactors (physical association). pull down, fibroblast, embryonic fibroblast cell line, PMID 18448665; anti tag coimmunoprecipitation, fibroblast, embryonic fibroblast cell line, PMID 18448665
- Complex of 3 interactors (physical association). tandem affinity purification, fibroblast, embryonic fibroblast cell line, PMID 18946037
- FOXO3 interacts with Atg12 (physical association; Atg12 dna). chromatin immunoprecipitation assay, skeletal muscle myoblast, myoblast cell line, PMID 18054316